Organism: Burkholderia mallei (strain NCTC 10247)

Sub-pathway: dUMP from dCTP (dUTP route)
Step 1 of 2: dCTP deaminase, gene dcd (BMA10247_1612), UniProt A3MLM0, EC 3.5.4.13
  dCTP + H2O + H(+) = dUTP + NH4(+) [RHEA:22680]
  Function: Catalyzes the deamination of dCTP to dUTP.
  Evidence for the pathway: by sequence model
Step 2 of 2: Deoxyuridine 5'-triphosphate nucleotidohydrolase, gene dut (BMA10247_2115), UniProt A3MN10, EC 3.6.1.23
  dUTP + H2O = dUMP + diphosphate + H(+) [RHEA:10248]
  Cofactors: Mg(2+)
  Evidence for the pathway: by sequence model

Pathway: dUMP biosynthesis (pyrimidine metabolism) in Burkholderia mallei (strain NCTC 10247).
